A lipid-related gene of Rattus norvegicus (LIPID MAPS Proteome Database).

Domains: Uncharacterised_WW-bd

Name of this entry: Wbp1, WW domain binding protein 1 (Rattus norvegicus).